COL9A1
Organism: Homo sapiens
Identifier: P20849
Protein name: Collagen alpha-1(IX) chain

Regulation collected from pathway and interaction resources:
- SOX9 (Transcription factor SOX-9) acts on COL9A1 [SPIKE; PMID 12399468]
- SOX9 (Transcription factor SOX-9) induces transcription of COL9A1 [ExTRI, NTNU.Curated, TFe, DoRothEA confidence A; PMID 12399468, 17264118]
- AR (Androgen receptor) regulates transcription of COL9A1 [HTRIdb; PMID 20610535]
- Binding partners, no direction known: COL2A1 [BioGRID, HINT; PMID 11724554, 33961781]

Intercellular roles and location: ecm, extracellular, intracellular, secreted